# yflT

Organism: Bacillus subtilis 168
Source: DBTBS 4.1

Genes
Genes Synonyms Direction Genome position Function COG ID
yflT
+ 827455..827802

x1699-BAC  

Operon evidence: Northern blotting
Reference: BSORF, Genbank D86417

Promoters

No Data

Terminator

Terminator sequence Absolute position Position from stop codon Free energy [kcal/mol] Downstream of
CAAAAGGCCAATGTCGGCCTTTTGGTTTTTTTGC
     >>>>      <<<<
827822..827835
20..33
-8.4
yflT
